# CLDN16
Organism: Homo sapiens
Protein name: Claudin-16

Receptors in cell-cell communication lists:
1. CLDN19 (Claudin-19): listed by CellCall (via LIANA), Cellinker (via LIANA), NicheNet v2